Reactions and enzymes of one metabolic pathway
- homocysteine S-methyltransferase (EC 2.1.1.10) [Homo sapiens BHMT2; Mus musculus Bhmt2; Saccharomyces cerevisiae S288C MHT1, SAM4; Escherichia coli K-12 mmuM; Arabidopsis thaliana HMT-1, HMT-2, HMT3; Bacillus subtilis subsp. subtilis str. 168 ybgG, yitJ]; 5-methyltetrahydropteroyltriglutamate-homocysteine S-methyltransferase (EC 2.1.1.14) [Saccharomyces cerevisiae S288C MET6; Escherichia coli K-12 metE; Arabidopsis thaliana MS1, MS2, MS3; Bacillus subtilis subsp. subtilis str. 168 metE]; selenocysteine Se-methyltransferase (EC 2.1.1.280); betaine-homocysteine S-methyltransferase (EC 2.1.1.5) [Homo sapiens BHMT; Mus musculus Bhmt]: S-methyl-L-methionine + L-homocysteine = 2 L-methionine
   note: natural substrates
   ids: MetaCyc MMUM-RXN; SABIO-RK 13306; BRENDA BR40572
- methionine S-methyltransferase (EC 2.1.1.12) [Arabidopsis thaliana MMT1]: S-adenosyl-L-methionine + L-methionine + H+ = S-adenosyl-L-homocysteine + S-methyl-L-methionine
   note: natural substrates
   ids: KEGG R00649; MetaCyc METHIONINE-S-METHYLTRANSFERASE-RXN; SABIO-RK 1034; BRENDA BR43875
Gene names in square brackets are Swiss-Prot proteins with that EC number.

Pathway: S-methyl-L-methionine cycle (MetaCyc pathway; reactions matched in BKMS-react)